EC 4.1.1.15: glutamate decarboxylase (BRENDA) (part 9 of 9)
Reaction: L-glutamate = 4-aminobutanoate + CO2

Chou, C.C.; Modi, J.P.; Wang, C.Y.; Hsu, P.C.; Lee, Y.H.; Huang, K.F.; Wang, A.H.; Nan, C.; Huang, X.; Prentice, H.; Wei, J.; Wu, J.Y. Activation of brain L-glutamate decarboxylase 65 isoform (GAD65) by phosphorylation at threonine 95 (T95) (2017), Mol. Neurobiol., 54, 866-873 .
Organisms: Homo sapiens, Rattus norvegicus, Rattus norvegicus Sprague Dawley
Protein: GAD2 (Q05329), GAD1 (Q99259) [Homo sapiens]; Gad2 (Q05683) [Rattus norvegicus, Rattus norvegicus Sprague Dawley]
Natural substrates and products: L-glutamate -> 4-aminobutanoate + CO2 [Homo sapiens, Rattus norvegicus, Rattus norvegicus Sprague Dawley]
Cofactors: pyridoxal 5'-phosphate [Homo sapiens, Rattus norvegicus]
Activators (+): isozyme GAD65 is activated by phosphorylation [Homo sapiens, Rattus norvegicus]
Inhibitors (-): isozyme GAD67 is inhibited by phosphorylation [Homo sapiens]
Function: malfunction (phosphorylation site mutation T95A abolishes the phosphorylation and its effects on enzyme activity. When the phosphorylation site T95 is mutated to glutamic acid, which mimics the phosphorylation status of hGAD65, the enzyme activity is greatly increased. An increase of GAD65 activity by 55% compared to the wild type hGAD65 is observed indicating that mutation of T95 to glutamic acid mimics the effect of phosphorylation) [Homo sapiens]; physiological function (isozyme GAD65 is activated by phosphorylation on Thr95. Protein kinase C isoform epsilon is the protein kinase responsible for phosphorylation and regulation of GAD65. Role of phosphorylation of GAD65 in regulation of GABA neurotransmission. Effect of neuronal stimulation on the level of membrane associated GAD (mGAD and GAD65) and soluble GAD (sGAD and GAD67), overview) [Homo sapiens, Rattus norvegicus]; physiological function (isozyme GAD67 is inhibited by phosphorylation. Protein kinase A is the protein kinase responsible for phosphorylation and regulation of GAD67. Role of phosphorylation of GAD65 in regulation of GABA neurotransmission. Effect of neuronal stimulation on the level of membrane associated GAD (mGAD and GAD65) and soluble GAD (sGAD and GAD67), overview) [Homo sapiens]
Localisation: membrane [Homo sapiens, Rattus norvegicus]; soluble [Homo sapiens]; synaptosome [Rattus norvegicus]
Source tissue: brain [Homo sapiens, Rattus norvegicus]
Post-translational modification: phosphoprotein (isozyme GAD65 is activated by phosphorylation at T95, identification of potential phosphorylation sites S3, S6, T95, and S417 on rGAD65 by tandem MS/MS spectrometry. The effect of phosphorylation on GAD65 can be reversed by treatment with protein phosphatases. Protein kinase C isoform epsilon is the protein kinase responsible for phosphorylation and regulation of GAD65) [Rattus norvegicus]; phosphoprotein (isozyme GAD65 is activated by phosphorylation at Thr95, while isozyme GAD67 is inhibited by phosphorylation. Gad65 is also phosphorylated at Ser417. The effect of phosphorylation on GAD65 and GAD67 can be reversed by treatment with protein phosphatases. Protein kinase A (PKA) and protein kinase C isoform epsilon are the protein kinases responsible for phosphorylation and regulation of GAD67 and GAD65, respectively) [Homo sapiens]; phosphoprotein (isozyme GAD65 is activated by phosphorylation, while isozyme GAD67 is inhibited by phosphorylation. The effect of phosphorylation on GAD65 and GAD67 can be reversed by treatment with protein phosphatases. Protein kinase A (PKA) and protein kinase C isoform epsilon are the protein kinases responsible for phosphorylation and regulation of GAD67 and GAD65, respectively) [Homo sapiens]
Variants: T95A (site-directed mutagenesis, the mutation T95A of the phosphorylation site abolishes the phosphorylation and its effects on enzyme activity) [Homo sapiens]; T95E (site-directed mutagenesis, when the phosphorylation site T95 is mutated to glutamic acid, which mimics the phosphorylation status of hGAD65, the enzyme activity is greatly increased. An increase of GAD65 activity by 55% compared to the wild type hGAD65 is observed indicating that mutation of T95 to glutamic acid mimics the effect of phosphorylation) [Homo sapiens]
Cloning: gene GAD65, recombinant expression of GST-tagged wild-type and mutant isozymes in Escherichia coli strain DH5alpha or strain BL21 [Homo sapiens]; gene GAD67, recombinant expression of GST-tagged wild-type isozyme in Escherichia coli strain DH5alpha or strain BL21 [Homo sapiens]
Purification: preparation of native enzyme in rat brain synaptosomes, isolation of KCl-stimulated P2'-synaptosomes [Rattus norvegicus]; recombinant GST-tagged wild-type isozyme GAD65 from Escherichia coli strain DH5alpha by glutathione affinity chromatography and cleavage of the GST-tag by Factor Xa, followed by another step of glutathione affinity chromatography, or recombinant GST-tagged wild-type isozyme GAD65 from Escherichia coli strain BL21 by glutathione affinity chromatography and cleavage of the GST-tag by PreScission protease cleavage [Homo sapiens]; recombinant GST-tagged wild-type isozyme GAD67 from Escherichia coli strain DH5alpha by glutathione affinity chromatography and cleavage of the GST-tag by Factor Xa, followed by another step of glutathione affinity chromatography, or recombinant GST-tagged wild-type isozyme GAD67 from Escherichia coli strain BL21 by glutathione affinity chromatography and cleavage of the GST-tag by PreScission protease cleavage [Homo sapiens]
Names used: GAD1 [Homo sapiens]; GAD2 [Homo sapiens, Rattus norvegicus]; GAD65 [Homo sapiens, Rattus norvegicus]; GAD67 [Homo sapiens]; glutamate decarboxylase 65 [Rattus norvegicus]; hGAD65 [Homo sapiens, Rattus norvegicus]; hGAD67 [Homo sapiens]; L-glutamate decarboxylase 65 [Homo sapiens, Rattus norvegicus]; L-glutamate decarboxylase 67 [Homo sapiens]

Hwang, I.K.; Li, H.; Yoo, K.-Y.; Choi, J.H.; Lee, C.H.; Chung, D.W.; Kim, D.W.; Seong, J.K.; Yoon, Y.S.; Lee, I.S.; Won, M.-H. Comparison of glutamic acid decarboxylase 67 immunoreactive neurons in the hippocampal CA1 region at various age stages in dogs (2008), Neurosci. Lett., 431, 251-255 .
Organisms: Canis lupus familiaris
Natural substrates and products: L-glutamate -> 4-aminobutanoate + CO2
Cofactors: pyridoxal 5'-phosphate
Function: physiological function (glutamic acid decarboxylase 67 (GAD67), which is a rate-limiting enzyme for GABA synthesis, GAD67 is responsible for maintaining GABA baseline levels for both neurotransmitter and metabolite. Determination of GABAergic neurons in the hippocampal CA1 region at various ages of dogs using GAD67, and extent of alterations in number and function of inhibitory GABAergic interneurons in the hippocampus as a function of age, overview. The reduction of GAD67 immunoreactive neurons in the hippocampal CA1 region may be closely related to highly susceptibility to memory loss in old aged dogs)
Source tissue: brain (determination of GABAergic neurons in the hippocampal CA1 region at various ages of dogs using glutamic acid decarboxylase 67 (GAD67), which is a rate-limiting enzyme for GABA synthesis, and extent of alterations in number and function of inhibitory GABAergic interneurons in the hippocampus as a function of age, overview. GAD67 immunoreactive neurons in 1-year-old dogs are mainly detected in the stratum oriens. In the 6-year-old group, GAD67 immunoreactive neurons are evenly distributed in the CA1 region, and numbers of the neurons are highest among all experimental groups. Thereafter, GAD67 immunoreactive neurons are significantly decreased region with age: GAD67 immunoreactive neurons are scarcely found in the CA1 region in 10-year-old dogs. GAD67 immunoreactive neurons in the dog CA1 region are markedly decreased in the strata pyramidale and radiatum in aged dogs, overview); neuron (in the hippocampal CA1 region)
Application: diagnostics (glutamic acid decarboxylase (GAD) is a rate-limiting enzyme for GABA synthesis and used as a reliable marker for inhibitory interneurons. There are differences in the distribution of inhibitory neurons according to the layer in the hippocampus. GAD67 immunoreactive neurons in the dog CA1 region are markedly decreased in the strata pyramidale and radiatum in aged dogs)
Names used: GAD67; glutamic acid decarboxylase 67

Awad, R.; Crump, K.; Mullally, M.; Sardana, R.K.; Arnason, J.T.; Trudeau, V.L. An improved method for production of recombinant human glutamic acid decarboxylase 65 for use in phytopharmaceutical assessment (2008), Pharm. Biol., 46, 72-81 .
Organisms: Homo sapiens
Protein: GAD2 (Q05329)
Natural substrates and products: L-glutamate -> 4-aminobutanoate + CO2
Cofactors: pyridoxal 5'-phosphate (dependent on)
Activators (+): asiaticoside (stimulates at 0.0104 mM in vitro by 22%. No stimulation is observed in the absence of pyridoxal 5'-phosphate, so it is unlikely that asiaticoside acts as a PLP mimic); bilobalide (stimulates at 0.0306 mM in vitro by 18%)
Inhibitors (-): 3-Mercaptopropionic acid; allylglycine; betulinic acid; ginsenosides in ginseng extract, high content of Rb1, inhibit the enzyme; ursolic acid; valerenic acid
IC50: 0.0123 mM for 3-Mercaptopropionic acid (recombinant MBP-tagged enzyme, pH 8.0, 37°C)
Specific activity: 0.00024 µmol/min/mg (recombinant GST-tagged enzyme, pH 8.0, 37°C); 0.00038 µmol/min/mg (recombinant MBP-tagged enzyme, pH 8.0, 37°C)
Function: malfunction (disturbances in GABA levels are responsible for a host of neurologic diseases. A reduction in GABA is also implicated in certain anxiety states such as panic disorder (PD). People suffering from PD have 22% lower GABA levels in the occipital cortex); physiological function (glutamic acid decarboxylase (GAD) is a pyridoxal 5'-phosphate (PLP)-dependent enzyme responsible for the synthesis of gamma-aminobutyric acid (GABA), a crucial inhibitory neurotransmitter in vertebrate brain. GAD produces GABA from the decarboxylation of glutamic acid. GABA is involved in development and regulation of neuroendocrine function)
Localisation: membrane
pH optimum: 7.4-8 (assay at)
Temperature optimum: 37 °C (assay at)
Cloning: gene GAD65, recombinant expression of GST-tagged or MBP-fusion wild-type enzyme, a 1757-bp hGAD65 insert from the pET-5C plasmid subcloned into the pMAL-c2X protein fusion system, in Escherichia coli strain DH5alpha, 1.6fold higher hGAD65 activity of the purified MBP-tagged enzyme construct compared to GST-tagged enzyme
Purification: recombinant GST-tagged enzyme from Escherichia coli strain DH5alpha by glutathione affinity chromatography, recombinant MBP-tagged enzyme from Escherichia coli strain DH5alpha by amylose affinity chromatography
Names used: GAD65; glutamic acid decarboxylase 65

Kanwal, S.; Incharoensakdi, A. Characterization of glutamate decarboxylase from Synechocystis sp. PCC6803 and its role in nitrogen metabolism (2016), Plant Physiol. Biochem., 99, 59-65 .
Organisms: Synechocystis sp. PCC 6803
Protein: gad (P73043)
Natural substrates and products: L-glutamate -> 4-aminobutanoate + CO2
Cofactors: pyridoxal 5'-phosphate (dependent on, best at 0.04 mM)
KM: 19.6 mM for L-glutamate (pH 6.0, 30°C, recombinant enzyme)
kcat: 100.7 s-1 for L-glutamate (pH 6.0, 30°C, recombinant enzyme)
kcat/KM: 5.1 mM-1 s-1 for L-glutamate (pH 6.0, 30°C, recombinant enzyme)
Function: malfunction (transcription levels of genes involved in nitrogen metabolism are upregulated in the DELTAgad enzyme deletion strain. The mutant shows approximately 4 and 8fold increases in the transcript levels of kgd and gabdh encoding a novel 2-oxoglutarate decarboxylase and gamma-aminobutanal dehydrogenase, respectively. Phenotype, overview. In Synechocystis lacking a functional GAD, the gamma-aminobutanal dehydrogenase might serve as an alternative catalytic pathway for GABA synthesis); physiological function (glutamate decarboxylase (GAD) is the enzyme responsible for the synthesis of gamma-aminobutyric acid (GABA) in Synechocystis sp. PCC6803)
Variants: generation of an enzyme deletion strain, DELTAgad, transcription levels of genes involved in nitrogen metabolism are upregulated in the mutant strain
Subunits: monomer (1 * 53000, recombinant enzyme, SDS-PAGE)
Molecular weight: 55000 Da (recombinant enzyme, gel filtration)
pH optimum: 5.8-6 (recombinant enzyme)
pH range: 4.5-7 (narrow activity range, recombinant enzyme, profile overview)
Temperature optimum: 30 °C (recombinant enzyme)
Temperature range: 20-40 °C (activity range, recombinant enzyme, profile overview)
pI: 5.1 (sequence calculation)
Cloning: gene gad, DNA and amino acid sequence determination and analysis, sequence comparisons and phylogenetic tree, recombinant overexpression in Escherichia coli strain BL21(DE3), real-time PCR enzyme expression analysis
Names used: GAD; sll1641 (ORF name)

Huang, Y.; Su, L.; Wu, J. Pyridoxine supplementation improves the activity of recombinant glutamate decarboxylase and the enzymatic production of gama-aminobutyric acid (2016), PLoS ONE, 11, e0157466 .
Organisms: Escherichia coli, Escherichia coli K-12 / MG1655
Protein: gadB (P69910) [Escherichia coli, Escherichia coli K-12 / MG1655]
Natural substrates and products: L-glutamate => 4-aminobutanoate + CO2 [Escherichia coli, Escherichia coli K-12 / MG1655]
Cofactors: pyridoxal 5'-phosphate [Escherichia coli]
Specific activity: 130.2 µmol/min/mg (purified recombinant GAD obtained without supplementation (GAD-C), pH 4.8, 30°C) [Escherichia coli]; 193.4 µmol/min/mg (purified recombinant GAD produced in media supplemented with 0.05 mM soluble vitamin B6 analogue pyridoxine hydrochloride (GAD-V), pH 4.8, 30°C) [Escherichia coli]
Function: physiological function (glutamate decarboxylase (GAD) catalyzes the irreversible decarboxylation of L-glutamate to the valuable food supplement gamma-aminobutyric acid (GABA)) [Escherichia coli]
Localisation: cytoplasm [Escherichia coli]
Variants: optimization of the reaction conditions for recombinant GABA production by the homogenously expressed enzyme from Escherichia coli. The activity for GAD produced in media supplemented with 0.05 mM soluble vitamin B6 analogue pyridoxine hydrochloride (GAD-V) is 154.8 U/l, 1.8fold higher than that of GAD obtained without supplementation (GAD-C). Purified GAD-V exhibits increased activity of 193.4 U/mg (1.5fold higher), superior thermostability (2.8fold greater), and higher kcat/Km (1.6fold higher) compared to GAD-C. Under optimal conditions in reactions mixtures lacking added pyridoxal 5'-phosphate, crude GAD-V converts 500 g/l monosodium glutamate to GABA with a yield of 100%, and 750 g/l monosodium glutamate with a yield of 88.7%. Effect of substrate concentration on GABA production by GAD-C and GAD-V, overview [Escherichia coli]
Subunits: hexamer (6 * 54000, recombinant enzyme, SDS-PAGE) [Escherichia coli]; addition of pyridoxine does not influence the aggregation state of GAD [Escherichia coli]
Molecular weight: 324000 Da (recombinant enzyme, gel filtration) [Escherichia coli]
pH optimum: 5 [Escherichia coli]
pH range: 3-7 (purified recombinant enzyme, the activity decreases dramatically between pH 5.0 and pH 7.0. GAD-V exhibits a much higher activity than GAD-C below pH 5.0. More than 80% of the maximum catalytic activity is observed for GAD-V between pH 4.0 and pH 5.0, while GAD-C exhibits 98.3% and 38% of the activity shown by GAD-V at pH 5.0 and 4.0, respectively) [Escherichia coli]
Temperature optimum: 50 °C [Escherichia coli]
Temperature range: 30-60 °C (activity range) [Escherichia coli]
pH stability: 3-7 (recombinant enzyme, 4°C, 24 h, both GAD-C and GAD-V retain more than 70% of their maximal activity at pH 3.0-5.0 and more than 80% at pH 5.0-7.0) [Escherichia coli]
Thermal stability: 50 °C (GAD-C and GAD-V, stable up to, rapid loss of activity above) [Escherichia coli]
Cloning: gene gadB, recombinant cytoplasmic expression in Escherichia coli strain BL21(DE3), using vectors pMD18-T and pET-24a(+) and IPTG induction, subcloning in Escherichia coli strain JM109 [Escherichia coli]
Purification: recombinant enzyme 1.7-1.9fold from Escherichia coli strain BL21(DE3) by ammonium sulfate fractionation, dialysis, anion exchange chromatographyand again dialysis, to homogeneity [Escherichia coli]
Names used: GAD [Escherichia coli]; GadB [Escherichia coli]

Giovannercole, F.; Merigoux, C.; Zamparelli, C.; Verzili, D.; Grassini, G.; Buckle, M.; Vachette, P.; De Biase, D. On the effect of alkaline pH and cofactor availability in the conformational and oligomeric state of Escherichia coli glutamate decarboxylase (2017), Protein Eng. Des. Sel., 30, 235-244 .
Organisms: Escherichia coli
Protein: gadB (P69910)
Natural substrates and products: L-glutamate -> 4-aminobutanoate + CO2
Cofactors: pyridoxal 5'-phosphate (PLP, plays a key role in the acquisition of a folding necessary for the canonical catalytic activity. Preparation of recombinant apoenzyme, and reconstitution with pyridoxal 5'-phosphate, overview)
Subunits: dimer (at alkaline pH); hexamer; in GadB, the dimer is the functional unit as each active site is made of amino acid residues that are provided by both monomers in the dimer. Structural organization of EcGadB in solution in the pH range 7.5-8.6, overview. Analysis by small angle X-ray scattering combined with size exclusion chromatography and analytical ultracentrifugation analysis shows that the compact and entangled EcGadB hexameric structure undergoes dissociation into dimers as pH alkalinizes. When pyridoxal 5'-phosphate is not present, the dimeric species is the most abundant in solution, though evidence for the occurrence of a likely tetrameric species is also obtained. Molecular modeling
Cloning: gene gadB, recombinant expression of holoenzyme
Purification: purification of recombinant holoenzyme, preparation of apoenzyme, and reconstitution with pyridoxal 5'-phosphate, overview
Names used: GadB

Sankar, B.; Kishore, S.; Saurav, D.; Madhumita, B. Structural and functional analysis of glutamate decarboxylase system in Bacillus aryabhattai (2016), Res. J. Biotechnol., 11, 1-11 .
Organisms: Priestia aryabhattai, Priestia aryabhattai B8W22
Protein: strain AM is isolated from acidic soil of Golaghat district of Assam, India, and shows 99.86% sequence similarity with strain B8W22 [Priestia aryabhattai, Priestia aryabhattai B8W22]
Natural substrates and products: L-glutamate -> 4-aminobutanoate + CO2 [Priestia aryabhattai, Priestia aryabhattai B8W22]
Substrates and products: enzyme activity detection by rapid pH indicator method. No activity with D-glutamic acid and 2-methyl-DL-glutamic acid [Priestia aryabhattai, Priestia aryabhattai B8W22]
Cofactors: pyridoxal 5'-phosphate (dependent on) [Priestia aryabhattai]
KM: Michaelis-Menten kinetics [Priestia aryabhattai]; 2.02 mM for L-glutamate (pH 5.6, 35°C) [Priestia aryabhattai]
Function: evolution (different morphological, biochemical and chemotaxonomic characteristics of the strains AM and strain B8W22) [Priestia aryabhattai]; enzyme three-dimensional structure modelling, overview [Priestia aryabhattai]; physiological function (the activity of glutamate decarboxylase (GAD) has the ability to confer tolerance to various stress conditions including soil acidity. This pyridoxal 5'-phosphate based enzyme plays an important role in pH homeostasis by catalysing the decarboxylation of glutamate to gamma-aminobutyrate) [Priestia aryabhattai]
Localisation: intracellular [Priestia aryabhattai]
Subunits: x * 53000, SDS-PAGE [Priestia aryabhattai]
pH optimum: 4.5 [Priestia aryabhattai]
pH range: 2.5-7.5 (activity range, profile overview) [Priestia aryabhattai]
Temperature optimum: 45 °C [Priestia aryabhattai]
Temperature range: 15-60 °C (activity range, profile overview) [Priestia aryabhattai]
pI: 4.87 (sequence calculation) [Priestia aryabhattai]
Cloning: gene gad, DNA and amino acid sequence determination and analysis, sequence comparisons and phylogenetic tree [Priestia aryabhattai]
Purification: native enzyme by gel filtration, two different steps of anion exchange chromatography, and ultrafiltration [Priestia aryabhattai]
Names used: GAD [Priestia aryabhattai]

Lim, H.S.; Seo, D.H.; Cha, I.T.; Lee, H.; Nam, Y.D.; Seo, M.J. Expression and characterization of glutamate decarboxylase from Lactobacillus brevis HYE1 isolated from kimchi (2018), World J. Microbiol. Biotechnol., 34, 44 .
Organisms: Levilactobacillus brevis, Levilactobacillus brevis HYE1
Protein: A0A0B5CSE1 (isolated from Korean traditional fermented food, kimchi) [Levilactobacillus brevis, Levilactobacillus brevis HYE1]
Natural substrates and products: L-glutamate => 4-aminobutanoate + CO2 [Levilactobacillus brevis, Levilactobacillus brevis HYE1]
Cofactors: pyridoxal 5'-phosphate [Levilactobacillus brevis]
KM: 4.99 mM for L-glutamate (pH 4.2, 45°C, recombinant enzyme) [Levilactobacillus brevis]
Function: evolution (the amino acid sequences of GADLbHYE1 shows 48% homology with the GadA family and 99% identity with the GadB family from Lactobacillus brevis) [Levilactobacillus brevis]; metabolism (glutamate decarboxylase is a key enzyme that catalyzes the irreversible alpha-decarboxylation of L-glutamate to 4-aminobutanoate, GABA) [Levilactobacillus brevis]
Variants: the production of gamma-aminobutyric acid in Escherichia coli BL21 harboring gadlbhye1/pET28a is increased by adding pyridoxine as a cheaper coenzyme [Levilactobacillus brevis]
Subunits: x * 54000, recombinant His-tagged enzyme, SDS-PAGE [Levilactobacillus brevis]
pH optimum: 4 [Levilactobacillus brevis]
Temperature optimum: 55 °C [Levilactobacillus brevis]
Thermal stability: 75.18 °C (Tm of purified recombinant His-tagged enzyme) [Levilactobacillus brevis]
Cloning: gene gadlbhye1, DNA and amino acid sequence determination and analysis, sequence comparisons, recombinant expression of His6-tagged enzyme in Escherichia coli strain BL21(DE3) [Levilactobacillus brevis]
Purification: recombinant His6-tagged enzyme from Escherichia coli strain BL21(DE3) by nickel affinity chromatography [Levilactobacillus brevis]
Names used: GadB [Levilactobacillus brevis]; gadlbhye1 [Levilactobacillus brevis]

Kim, J.; Park, J.; Kim, J. Characterization of the recombinant glutamate decarboxylase of Lactobacillus brevis G144 isolated from Galchi Jeotgal, a Korean salted and fermented Seafood (2021), Microbiol. Biotechnol. Lett., 49, 9-17.
Organisms: Levilactobacillus brevis
Protein: A0A6C0VBL8
Substrates and products: L-glutamate -> 4-aminobutanoate + CO2
Cofactors: pyridoxal 5'-phosphate
Metals and ions: Ca2+ 2 mM, 128% of initial activity; Fe3+ 2 mM, 112% of initial activity; K+ 2 mM, 117% of initial activity; Mn2+ 2 mM, 114% of initial activity
Inhibitors (-): Ag+ 2 mM, 20% of initial activity; Co2+ 2 mM, 78% of initial activity; Cu2+ 2 mM, 12% of initial activity; Zn2+ 2 mM, 95% of initial activity
Subunits: x * 54400, SDS-PAGE, recombinant protein
Temperature optimum: 40
Cloning: expression in Escherichia coli
Application: synthesis strain G144 produces GABA excessively when incubated in MRS broth containing monosodium glutamate
Names used: GadB
KM (mM): 8.6 L-glutamate pH 5, 37°C
pH Optimum: 5